hypothetical protein (PA0360)

Organism: Pseudomonas aeruginosa PAO1
Location: Extracellular
Specific function: protein binding

Gene Ontology:
Function: protein binding